Relations of Homo sapiens ADCY9 in HumanCyc, through Pathway Commons
These relations were computed from reaction records, so a cited paper may support only one of the underlying steps.

ADCY9 catalyses a step that follows the step catalysed by ATP5F1A [PMID 12110673]; ATP5F1B [PMID 12110673]; ATP5F1C [PMID 12110673]; ATP5F1D [PMID 12110673]; ATP5F1E [PMID 12110673]; ATP5MC1 [PMID 12110673]; ATP5MC2 [PMID 12110673]; ATP5MC3 [PMID 12110673]; ATP5ME [PMID 12110673]; ATP5MF [PMID 12110673]; ATP5MG [PMID 12110673]; ATP5PB [PMID 12110673]; ATP5PD [PMID 12110673]; ATP5PF [PMID 12110673]; ATP5PO [PMID 12110673]; ATP6V0A1 [PMID 9572882, 9916796, 10888887, 18157129, 18632794, 19113919]; ATP6V0B [PMID 9572882, 9916796, 10888887, 18157129, 18632794, 19113919]; ATP6V0C [PMID 9572882, 9916796, 10888887, 18157129, 18632794, 19113919]; ATP6V0D1 [PMID 9572882, 9916796, 10888887, 18157129, 18632794, 19113919]; ATP6V0E1 [PMID 9572882, 9916796, 10888887, 18157129, 18632794, 19113919]; ATP6V1A [PMID 9572882, 9916796, 10888887, 18157129, 18632794, 19113919]; ATP6V1B2 [PMID 9572882, 9916796, 10888887, 18157129, 18632794, 19113919]; ATP6V1C1 [PMID 9572882, 9916796, 10888887, 18157129, 18632794, 19113919]; ATP6V1D [PMID 9572882, 9916796, 10888887, 18157129, 18632794, 19113919]; ATP6V1E1 [PMID 9572882, 9916796, 10888887, 18157129, 18632794, 19113919].
ADCY9 catalyses a step that follows the step catalysed by ATP6V1F [PMID 9572882, 9916796, 10888887, 18157129, 18632794, 19113919]; ATP6V1G1 [PMID 9572882, 9916796, 10888887, 18157129, 18632794, 19113919]; ATP6V1H [PMID 9572882, 9916796, 10888887, 18157129, 18632794, 19113919]; ATPAF1 [PMID 12110673]; ATPAF2 [PMID 12110673]; MT-ATP6 [PMID 12110673]; MT-ATP8 [PMID 12110673]; NUDT10 [PMID 12121577]; NUDT11 [PMID 12121577]; NUDT5 [PMID 27257257]; PKLR [PMID 1427768, 1677768, 1896471, 2001286, 2040271, 2114169 and 40 more]; PKM [PMID 1427768, 1677768, 1854723, 1896471, 2001286, 2040271 and 41 more]; VDAC1; VDAC2; VDAC3; VPS9D1 [PMID 12110673].
ADCY9 controls consumption of ATP(4-) [PMID 1427768, 1677768, 2001286, 2114169, 3104109, 6328915 and 32 more].
ADCY9 controls production of 3',5'-cyclic AMP(1-) [PMID 1427768, 1677768, 2001286, 2114169, 3104109, 6328915 and 32 more].